YGR266W (SGD:S000003498)
GO-CAM causal activity model. Organism: Saccharomyces cerevisiae S288C.

Annotated activities:
- YGR266W has no recorded molecular function [no data found: GO_REF:0000015]
- YGR266W has no recorded biological process [no data found: GO_REF:0000015]
Other statements:
- YGR266W (located in mitochondrial outer membrane) [high throughput direct assay: PMID 16407407]
- YGR266W (located in mitochondrion) [high throughput direct assay: PMID 14576278]
- YGR266W (located in plasma membrane) [direct assay: PMID 12469340]
- YGR266W (located in prospore membrane) [high throughput direct assay: PMID 24390141]